Curated chemical-gene interactions, Comparative Toxicogenomics Database
Organism: Cavia porcellus

The compound binds to protein:
- HTR1B (PMID 11888550)

Compound: cyanopindolol (MeSH C047975)
